large subunit 28S/25S ribosomal RNA
KEGG ortholog K01982
Symbol: LSUrRNA

[Pathways]
Ribosome biogenesis in eukaryotes (map03008)
Ribosome (map03010)

[Functional classification]
KEGG Orthology (KO) > Brite Hierarchies > Protein families: genetic information processing > Ribosome
KEGG Orthology (KO) > Brite Hierarchies > RNA family > Non-coding RNAs
Ribosome > Ribosomal RNAs > Eukaryotic rRNA
Non-coding RNAs > Ribosomal RNA > Eukaryotic rRNA

[Genes in model organisms]
Homo sapiens (human): RNA28SN5, RNA28SN1, RNA45SN4, RNA28SN4, RNA28SN2, RNA45SN3, RNA28SN3, 124907244, 124907245, 124907246, 124907247, 124907249, 124907250, 124907251, 124907252, 124907253, 124907254, 124907255, 124907256, 124907257, 124907259, 124907260, 124907261, 124907262, 124907263, 124907264, 124907265, 124907266, 124907267, 124907268, 124907270, 124907271, 124907272, 124907273, 124907274, 124907275, 124907276, 124907277, 124907278, 124907279, 124907281, 124907282, 124907283, 124907284, 124907285, 124907286, 124907287, 124907288, 124907289, 124907290, 124907292, 124907293, 124907294, 124907295, 124907296, 124907297, 124907298, 124907299, 124907300, 124907301, 124907303, 124907304, 124907305, 124907306, 124907307, 124907308, 124907309, 124907310, 124907311, 124907312, 124907314, 124907315, 124907316, 124907317, 124907318, 124907319, 124907320, 124907321, 124907322, 124907323, 124907325, 124907326, 124907459, 124907460, 124907461, 124907462, 124907463, 124907464, 124907465, 124907466, 124907468, 124907469, 124907470, 124907471, 124907472, 124907473, 124907474, 124907656, 124907657, 124907658, 124907659, 124907660, 124907661, 124907663, 124907664, 124907665, 124907666, 124907667, 124907668, 124907669, 124907670, 124907671, 124907672, 124907674, 124907675, 124907676, 124907677, 124907678, 124907679, 124907680, 124907681, 124907682, 124907683, 124907685, 124907686, 124907687, 124907688, 124907689, 124907690, 124907691, 124907692, 124907693, 124907695, 124907696, 124907697, 124907698, 124907699, 124907700, 124907701, 124907702, 124907703, 124907704, 124907706, 124907707, 124908312, 124908313, 124908314, 124908315, 124908317, 124908318, 124908319, 124908320, 124908321, 124908322, 124908323, 124908324, 124908325, 124908326, 124908328, 124908329, 124908330, 124908331, 124908332, 124908333, 124908334, 124908335, 124908337, 124908338, 124908339, 124908340, 124908341, 124908342, 124908343, 124908344, 124908345, 124908346, 124908348, 124908349, 124908350, 124908351, 124908352, 124908353, 124908354, 124908355, 124908356, 124908357, 124908359, 124908360, 124908361, 124908362, 124908363, 124908364, 124908365, 124908366, 124908367, 124908490, 124908491, 124908492, 124908493, 124908495, 124908496, 124908497, 124908498, 124908499, 124908500, 124908501, 124908502, 124908503, 124908505, 124908506, 124908507, 124908508, 124908509, 124908510, 124908511, MT-RNR2
Mus musculus (house mouse): Rn45s, Rn28s1
Drosophila melanogaster (fruit fly): Y 28SrRNA:CR45837, Y 28SrRNA:CR45844
Caenorhabditis elegans (nematode): rrn-3.1
Saccharomyces cerevisiae (budding yeast): ICR1, RDN25-1, RDN25-2
Rattus norvegicus (rat): Rn28s, 120093067
Schizosaccharomyces pombe (fission yeast): SPOM_SPRRNA.47, SPOM_SPRRNA.48, SPOM_SPRRNA.49

[References]
Gonzalez IL et al. Variation among human 28S ribosomal RNA genes. Proc Natl Acad Sci U S A 82:7666-70 (1985) PMID:3865188
Venema J and Tollervey D. Ribosome synthesis in Saccharomyces cerevisiae. Annu Rev Genet 33:261-311 (1999) doi:10.1146/annurev.genet.33.1.261
